MNXR102115: O antigen polymerase 12 periplasm

Reaction: Undecaprenyl-diphosphate-galactose-rhamnose-mannose-abequose + Undecaprenyl-diphosphate-O-antigene-12x = undecaprenyl diphosphate + Undecaprenyl-diphosphate-O-antigene-13x
Not balanced or not checked.
Compounds:
- Undecaprenyl-diphosphate-galactose-rhamnose-mannose-abequose (MNXM1094367; biggM:udcdpgalrmnmanabe)
- Undecaprenyl-diphosphate-O-antigene-12x (MNXM148539; biggM:udcdp12Oag)
- undecaprenyl diphosphate (MNXM1364680; chebi:53042), C55H92O7P2, charge 0, SMILES CC(C)=CCCC(C)=CCCC(C)=CCCC(C)=CCCC(C)=CCCC(C)=CCCC(C)=CCCC(C)=CCCC(C)=CCCC(C)=CCCC(C)=CCOP(=O)(O)OP(=O)(O)O
- Undecaprenyl-diphosphate-O-antigene-13x (MNXM148540; biggM:udcdp13Oag)

The same reaction in each source database:
- BiGG OAP12pp (O antigen polymerase 12 periplasm): H+ + Undecaprenyl diphosphate + Undecaprenyl-diphosphate-O-antigene-13x = Undecaprenyl-diphosphate-galactose-rhamnose-mannose-abequose + Undecaprenyl-diphosphate-O-antigene-12x
